Organism: Vibrio cholerae serotype O1 (strain ATCC 39315 / El Tor Inaba N16961)

Sub-pathway: chorismate from D-erythrose 4-phosphate and phosphoenolpyruvate
Step 2 of 7: 3-dehydroquinate synthase, gene aroB (VC_2628), UniProt Q9KNV2, EC 4.2.3.4
  7-phospho-2-dehydro-3-deoxy-D-arabino-heptonate = 3-dehydroquinate + phosphate [RHEA:21968]
  Cofactors: NAD(+), Co(2+), Zn(2+)
  Location: Cytoplasm
  Evidence for the pathway: by sequence model
Step 3 of 7: 3-dehydroquinate dehydratase, gene aroQ (VC_0297), UniProt Q9KV60, EC 4.2.1.10
  3-dehydroquinate = 3-dehydroshikimate + H2O [RHEA:21096]
  Function: Catalyzes a trans-dehydration via an enolate intermediate.
  Evidence for the pathway: by sequence model
Step 4 of 7: Shikimate dehydrogenase (NADP(+)), gene aroE (VC_0056), UniProt Q9KVT3, EC 1.1.1.25
  shikimate + NADP(+) = 3-dehydroshikimate + NADPH + H(+) [RHEA:17737]
  Function: Involved in the biosynthesis of the chorismate, which leads to the biosynthesis of aromatic amino acids. Catalyzes the reversible NADPH linked reduction of 3-dehydroshikimate (DHSA) to yield shikimate (SA).
  Evidence for the pathway: by sequence model
Step 5 of 7: Shikimate kinase, gene aroK (VC_2629), UniProt Q9KNV1, EC 2.7.1.71
  shikimate + ATP = 3-phosphoshikimate + ADP + H(+) [RHEA:13121]
  Cofactors: Mg(2+)
  Location: Cytoplasm
  Function: Catalyzes the specific phosphorylation of the 3-hydroxyl group of shikimic acid using ATP as a cosubstrate.
  Evidence for the pathway: by sequence model
Step 6 of 7: 3-phosphoshikimate 1-carboxyvinyltransferase, gene aroA (VC_1732), UniProt Q9KRB0, EC 2.5.1.19
  3-phosphoshikimate + phosphoenolpyruvate => 5-O-(1-carboxyvinyl)-3-phosphoshikimate + phosphate [RHEA:21256]
  Location: Cytoplasm
  Function: Catalyzes the transfer of the enolpyruvyl moiety of phosphoenolpyruvate (PEP) to the 5-hydroxyl of shikimate-3-phosphate (S3P) to produce enolpyruvyl shikimate-3-phosphate and inorganic phosphate.
  Evidence for the pathway: by sequence model
Step 7 of 7: Chorismate synthase, gene aroC (VC_2116), UniProt Q9KQ85, EC 4.2.3.5
  5-O-(1-carboxyvinyl)-3-phosphoshikimate = chorismate + phosphate [RHEA:21020]
  Cofactors: FMNH2
  Evidence for the pathway: by sequence model

Pathway: chorismate biosynthesis (metabolic intermediate biosynthesis) in Vibrio cholerae serotype O1 (strain ATCC 39315 / El Tor Inaba N16961).
